# Preimplantation embryonic lethality
KEGG disease H02335
Category: Reproductive system disease

Preimplantation embryonic lethality (PREMBL), also known as early embryonic arrest, is one of the major causes of female infertility. Recently, a mutation in TLE6, which encodes a protein participating in the subcortical maternal complex (SCMC), was reported to cause this disease. The SCMC is composed of maternally expressed proteins and required for early embryonic cell division. Mutations in PADI6 have also been identified in individuals with PREMBL.

[Genes]
* (PREMBL1) TLE6 (TLE family member 6, subcortical maternal complex member)
* (PREMBL2) PADI6 (peptidyl arginine deiminase 6)

[Pathways]
* Notch signaling pathway (hsa04330)
* Wnt signaling pathway (hsa04310)

[Parent group]
* Oocyte/zygote/embryo maturation arrest

[Classification]
* Human diseases in ICD-11 classification > 16 Diseases of the genitourinary system > Diseases of the female genital system > GA31  Female infertility

[Cross-references]
* ICD-11: GA31.0Y
* OMIM: 616814 617234

[References]
* Alazami AM et al. TLE6 mutation causes the earliest known human embryonic lethality. Genome Biol 16:240 (2015) PMID:26537248 [TLE6]
* Xu Y et al. Mutations in PADI6 Cause Female Infertility Characterized by Early Embryonic Arrest. Am J Hum Genet 99:744-752 (2016) PMID:27545678 [PADI6]
